penconazole
Canis lupus familiaris, Comparative Toxicogenomics Database, MeSH C087058

Penconazole results in decreased activity of protein:
- SLC22A2, SLC22A5, SLC47A1, SLC47A2 (PMID 36669674)
